Candidate Homo sapiens genes, from OCR of the figure and alias matching: PRKAB1, CD44, NES, AXIN2, PROM1, NANOG, LEF1, SOX2, SP5, POU5F1, DKK1, IMPACT, CDX2, CAT

Caption: Summary and working model of how CDX2-reinstatement selectively targets CRC stem cells(A) CRC stem cells, but not normal stem cells, are characterized by enhanced transcription of Wnt/β-catenin and YAP target genes that are established markers of CSCs. Both pathways are known to collaboratively enhance stemness in the colon.104,105(B) PF treatment activates β1-specific AMPK, reactivates a tumor suppressor pathway (SPS pathway; 1), which attempts to restore tight- (TJ) and adherens (AJ) junctions in the setting of bioenergetic stress. Bioenergetic stress (AMPK activation) and junction restoration reshapes two junction-informed stemness programs, leading to their catastrophic withdrawal: (i) the Hippo-YAP pathway is activated (2), resulting in YAP phosphorylation followed by proteasomal degradation, and consequently, its nuclear exclusion (3) and withdrawal of the YAP/TEAD transcriptional program; (ii) junctional sequestration of β-catenin and consequently, its nuclear exclusion (4) and termination of the β-catenin·TCF/LEF transcriptional program. CDX2-reinstatement, and differentiation programs that accompanies the same, is likely via AMPK-dependent epigenetic events106,107 (5). Once translated into protein, CDX2 is known to complete and displace β-catenin from TCF/LEF complexes108 (6), which further accentuates the impact of the SPS pathway on the β-catenin·TCF/LEF transcriptional program.(C) Schematic illustrates the cell state-specific impact of CDX2-reinstatement therapy and the impact of restoration of the stress polarity signaling (SPS) pathway. Pre- (top) and post- (bottom) treatment states of cancers (left) and healthy (right) epithelium are shown. Although activation of the SPS pathway enhances differentiation and junction formation in both cell states, the apoptotic fate is selectively seen in CDX2-low CSCs
Paper: CANDiT: A machine learning framework for differentiation therapy in colorectal cancer. Saptarshi Sinha, et al. Cell Rep Med. 2025 Nov 18;6(11). PMC12711679, F7
Pathway figure: CANDiT: A machine learning framework for differentiation therapy in colorectal cancer
